4-(5-benzo(1,3)dioxol-5-yl-4-pyridin-2-yl-1H-imidazol-2-yl)benzamide (part 8 of 119)
Homo sapiens, Comparative Toxicogenomics Database, MeSH C459179

- [NOG protein co-treated with trichostatin A co-treated with dorsomorphin co-treated with 4-(5-benzo(1,3)dioxol-5-yl-4-pyridin-2-yl-1H-imidazol-2-yl)benzamide] results in decreased expression of ASB1 mRNA (PMID 27188386)
- [NOG protein co-treated with Valproic Acid co-treated with dorsomorphin co-treated with 4-(5-benzo(1,3)dioxol-5-yl-4-pyridin-2-yl-1H-imidazol-2-yl)benzamide] results in decreased expression of ASB1 mRNA (PMID 27188386)
- [NOG protein co-treated with Valproic Acid co-treated with dorsomorphin co-treated with 4-(5-benzo(1,3)dioxol-5-yl-4-pyridin-2-yl-1H-imidazol-2-yl)benzamide] results in increased expression of ASB8 mRNA (PMID 27188386)
- [NOG protein co-treated with Panobinostat co-treated with dorsomorphin co-treated with 4-(5-benzo(1,3)dioxol-5-yl-4-pyridin-2-yl-1H-imidazol-2-yl)benzamide] results in increased expression of ASB9 mRNA (PMID 27188386)
- [NOG protein co-treated with Phenylmercuric Acetate co-treated with dorsomorphin co-treated with 4-(5-benzo(1,3)dioxol-5-yl-4-pyridin-2-yl-1H-imidazol-2-yl)benzamide] results in increased expression of ASB9 mRNA (PMID 27188386)
- [NOG protein co-treated with Valproic Acid co-treated with dorsomorphin co-treated with 4-(5-benzo(1,3)dioxol-5-yl-4-pyridin-2-yl-1H-imidazol-2-yl)benzamide] results in increased expression of ASB9 mRNA (PMID 27188386)
- [NOG protein co-treated with Vorinostat co-treated with dorsomorphin co-treated with 4-(5-benzo(1,3)dioxol-5-yl-4-pyridin-2-yl-1H-imidazol-2-yl)benzamide] results in increased expression of ASB9 mRNA (PMID 27188386)
- [NOG protein co-treated with mercuric bromide co-treated with dorsomorphin co-treated with 4-(5-benzo(1,3)dioxol-5-yl-4-pyridin-2-yl-1H-imidazol-2-yl)benzamide] results in increased expression of ASCC3 mRNA (PMID 27188386)
- [NOG protein co-treated with Phenylmercuric Acetate co-treated with dorsomorphin co-treated with 4-(5-benzo(1,3)dioxol-5-yl-4-pyridin-2-yl-1H-imidazol-2-yl)benzamide] results in increased expression of ASCC3 mRNA (PMID 27188386)
- [LDN 193189 co-treated with 4-(5-benzo(1,3)dioxol-5-yl-4-pyridin-2-yl-1H-imidazol-2-yl)benzamide co-treated with EGF protein co-treated with FGF2 protein] results in increased expression of ASCL1 mRNA (PMID 34480604)
- [NOG protein co-treated with Panobinostat co-treated with dorsomorphin co-treated with 4-(5-benzo(1,3)dioxol-5-yl-4-pyridin-2-yl-1H-imidazol-2-yl)benzamide] results in increased expression of ASCL1 mRNA (PMID 27188386)
- [NOG protein co-treated with Phenylmercuric Acetate co-treated with dorsomorphin co-treated with 4-(5-benzo(1,3)dioxol-5-yl-4-pyridin-2-yl-1H-imidazol-2-yl)benzamide] results in increased expression of ASCL1 mRNA (PMID 27188386)
- [NOG protein co-treated with trichostatin A co-treated with dorsomorphin co-treated with 4-(5-benzo(1,3)dioxol-5-yl-4-pyridin-2-yl-1H-imidazol-2-yl)benzamide] results in increased expression of ASCL1 mRNA (PMID 27188386)
- [NOG protein co-treated with Valproic Acid co-treated with dorsomorphin co-treated with 4-(5-benzo(1,3)dioxol-5-yl-4-pyridin-2-yl-1H-imidazol-2-yl)benzamide] results in increased expression of ASCL1 mRNA (PMID 27188386)
- [NOG protein co-treated with Vorinostat co-treated with dorsomorphin co-treated with 4-(5-benzo(1,3)dioxol-5-yl-4-pyridin-2-yl-1H-imidazol-2-yl)benzamide] results in increased expression of ASCL1 mRNA (PMID 27188386)
- [NOG protein co-treated with mercuric bromide co-treated with dorsomorphin co-treated with 4-(5-benzo(1,3)dioxol-5-yl-4-pyridin-2-yl-1H-imidazol-2-yl)benzamide] results in increased expression of ASF1A mRNA (PMID 27188386)
- [NOG protein co-treated with p-Chloromercuribenzoic Acid co-treated with dorsomorphin co-treated with 4-(5-benzo(1,3)dioxol-5-yl-4-pyridin-2-yl-1H-imidazol-2-yl)benzamide] results in increased expression of ASF1A mRNA (PMID 27188386)
- [NOG protein co-treated with Phenylmercuric Acetate co-treated with dorsomorphin co-treated with 4-(5-benzo(1,3)dioxol-5-yl-4-pyridin-2-yl-1H-imidazol-2-yl)benzamide] results in increased expression of ASF1A mRNA (PMID 27188386)
- [NOG protein co-treated with Phenylmercuric Acetate co-treated with dorsomorphin co-treated with 4-(5-benzo(1,3)dioxol-5-yl-4-pyridin-2-yl-1H-imidazol-2-yl)benzamide] results in decreased expression of ASH1L mRNA (PMID 27188386)
- [NOG protein co-treated with Valproic Acid co-treated with dorsomorphin co-treated with 4-(5-benzo(1,3)dioxol-5-yl-4-pyridin-2-yl-1H-imidazol-2-yl)benzamide] results in decreased expression of ASH1L-AS1 mRNA (PMID 27188386)
- [NOG protein co-treated with entinostat co-treated with dorsomorphin co-treated with 4-(5-benzo(1,3)dioxol-5-yl-4-pyridin-2-yl-1H-imidazol-2-yl)benzamide] results in decreased expression of ASIC1 mRNA (PMID 27188386)
- [NOG protein co-treated with mercuric bromide co-treated with dorsomorphin co-treated with 4-(5-benzo(1,3)dioxol-5-yl-4-pyridin-2-yl-1H-imidazol-2-yl)benzamide] results in decreased expression of ASIC1 mRNA (PMID 27188386)
- [NOG protein co-treated with Panobinostat co-treated with dorsomorphin co-treated with 4-(5-benzo(1,3)dioxol-5-yl-4-pyridin-2-yl-1H-imidazol-2-yl)benzamide] results in decreased expression of ASIC1 mRNA (PMID 27188386)
- [NOG protein co-treated with p-Chloromercuribenzoic Acid co-treated with dorsomorphin co-treated with 4-(5-benzo(1,3)dioxol-5-yl-4-pyridin-2-yl-1H-imidazol-2-yl)benzamide] results in decreased expression of ASIC1 mRNA (PMID 27188386)
- [NOG protein co-treated with Phenylmercuric Acetate co-treated with dorsomorphin co-treated with 4-(5-benzo(1,3)dioxol-5-yl-4-pyridin-2-yl-1H-imidazol-2-yl)benzamide] results in decreased expression of ASIC1 mRNA (PMID 27188386)
- [NOG protein co-treated with Phenylmercuric Acetate co-treated with dorsomorphin co-treated with 4-(5-benzo(1,3)dioxol-5-yl-4-pyridin-2-yl-1H-imidazol-2-yl)benzamide] results in decreased expression of ASIC2 mRNA (PMID 27188386)
- [NOG protein co-treated with Valproic Acid co-treated with dorsomorphin co-treated with 4-(5-benzo(1,3)dioxol-5-yl-4-pyridin-2-yl-1H-imidazol-2-yl)benzamide] results in increased expression of ASL mRNA (PMID 27188386)
- [LDN 193189 co-treated with 4-(5-benzo(1,3)dioxol-5-yl-4-pyridin-2-yl-1H-imidazol-2-yl)benzamide co-treated with FGF2 protein] results in increased expression of ASMTL protein (PMID 37664457)
- [NOG protein co-treated with Phenylmercuric Acetate co-treated with dorsomorphin co-treated with 4-(5-benzo(1,3)dioxol-5-yl-4-pyridin-2-yl-1H-imidazol-2-yl)benzamide] results in decreased expression of ASMTL mRNA (PMID 27188386)
- [LDN 193189 co-treated with 4-(5-benzo(1,3)dioxol-5-yl-4-pyridin-2-yl-1H-imidazol-2-yl)benzamide co-treated with FGF2 protein] results in decreased expression of ASNS protein (PMID 37664457)
- [NOG protein co-treated with entinostat co-treated with dorsomorphin co-treated with 4-(5-benzo(1,3)dioxol-5-yl-4-pyridin-2-yl-1H-imidazol-2-yl)benzamide] results in increased expression of ASNS mRNA (PMID 27188386)
- [NOG protein co-treated with mercuric bromide co-treated with dorsomorphin co-treated with 4-(5-benzo(1,3)dioxol-5-yl-4-pyridin-2-yl-1H-imidazol-2-yl)benzamide] results in increased expression of ASNS mRNA (PMID 27188386)
- [NOG protein co-treated with methylmercuric chloride co-treated with dorsomorphin co-treated with 4-(5-benzo(1,3)dioxol-5-yl-4-pyridin-2-yl-1H-imidazol-2-yl)benzamide] results in increased expression of ASNS mRNA (PMID 27188386)
- [NOG protein co-treated with Panobinostat co-treated with dorsomorphin co-treated with 4-(5-benzo(1,3)dioxol-5-yl-4-pyridin-2-yl-1H-imidazol-2-yl)benzamide] results in increased expression of ASNS mRNA (PMID 27188386)
- [NOG protein co-treated with p-Chloromercuribenzoic Acid co-treated with dorsomorphin co-treated with 4-(5-benzo(1,3)dioxol-5-yl-4-pyridin-2-yl-1H-imidazol-2-yl)benzamide] results in increased expression of ASNS mRNA (PMID 27188386)
- [NOG protein co-treated with Phenylmercuric Acetate co-treated with dorsomorphin co-treated with 4-(5-benzo(1,3)dioxol-5-yl-4-pyridin-2-yl-1H-imidazol-2-yl)benzamide] results in increased expression of ASNS mRNA (PMID 27188386)
- [NOG protein co-treated with trichostatin A co-treated with dorsomorphin co-treated with 4-(5-benzo(1,3)dioxol-5-yl-4-pyridin-2-yl-1H-imidazol-2-yl)benzamide] results in increased expression of ASNS mRNA (PMID 27188386)
- [NOG protein co-treated with Phenylmercuric Acetate co-treated with dorsomorphin co-treated with 4-(5-benzo(1,3)dioxol-5-yl-4-pyridin-2-yl-1H-imidazol-2-yl)benzamide] results in decreased expression of ASPH mRNA (PMID 27188386)
- [NOG protein co-treated with mercuric bromide co-treated with dorsomorphin co-treated with 4-(5-benzo(1,3)dioxol-5-yl-4-pyridin-2-yl-1H-imidazol-2-yl)benzamide] results in decreased expression of ASPHD1 mRNA (PMID 27188386)
- [NOG protein co-treated with p-Chloromercuribenzoic Acid co-treated with dorsomorphin co-treated with 4-(5-benzo(1,3)dioxol-5-yl-4-pyridin-2-yl-1H-imidazol-2-yl)benzamide] results in decreased expression of ASPHD1 mRNA (PMID 27188386)
- [NOG protein co-treated with Phenylmercuric Acetate co-treated with dorsomorphin co-treated with 4-(5-benzo(1,3)dioxol-5-yl-4-pyridin-2-yl-1H-imidazol-2-yl)benzamide] results in decreased expression of ASPHD1 mRNA (PMID 27188386)
- [NOG protein co-treated with Valproic Acid co-treated with dorsomorphin co-treated with 4-(5-benzo(1,3)dioxol-5-yl-4-pyridin-2-yl-1H-imidazol-2-yl)benzamide] results in increased expression of ASPHD1 mRNA (PMID 27188386)
- [NOG protein co-treated with Phenylmercuric Acetate co-treated with dorsomorphin co-treated with 4-(5-benzo(1,3)dioxol-5-yl-4-pyridin-2-yl-1H-imidazol-2-yl)benzamide] results in decreased expression of ASPHD2 mRNA (PMID 27188386)
- [NOG protein co-treated with trichostatin A co-treated with dorsomorphin co-treated with 4-(5-benzo(1,3)dioxol-5-yl-4-pyridin-2-yl-1H-imidazol-2-yl)benzamide] results in decreased expression of ASPHD2 mRNA (PMID 27188386)
- [NOG protein co-treated with trichostatin A co-treated with dorsomorphin co-treated with 4-(5-benzo(1,3)dioxol-5-yl-4-pyridin-2-yl-1H-imidazol-2-yl)benzamide] results in decreased expression of ASPM mRNA (PMID 27188386)
- [LDN 193189 co-treated with 4-(5-benzo(1,3)dioxol-5-yl-4-pyridin-2-yl-1H-imidazol-2-yl)benzamide co-treated with FGF2 protein] results in increased expression of ASRGL1 protein (PMID 37664457)
- [LDN 193189 co-treated with 4-(5-benzo(1,3)dioxol-5-yl-4-pyridin-2-yl-1H-imidazol-2-yl)benzamide co-treated with FGF2 protein] results in decreased expression of ASS1 protein (PMID 37664457)
- [NOG protein co-treated with entinostat co-treated with dorsomorphin co-treated with 4-(5-benzo(1,3)dioxol-5-yl-4-pyridin-2-yl-1H-imidazol-2-yl)benzamide] results in increased expression of ASS1 mRNA (PMID 27188386)
- [NOG protein co-treated with methylmercuric chloride co-treated with dorsomorphin co-treated with 4-(5-benzo(1,3)dioxol-5-yl-4-pyridin-2-yl-1H-imidazol-2-yl)benzamide] results in increased expression of ASS1 mRNA (PMID 27188386)
- [NOG protein co-treated with Panobinostat co-treated with dorsomorphin co-treated with 4-(5-benzo(1,3)dioxol-5-yl-4-pyridin-2-yl-1H-imidazol-2-yl)benzamide] results in increased expression of ASS1 mRNA (PMID 27188386)
- [NOG protein co-treated with trichostatin A co-treated with dorsomorphin co-treated with 4-(5-benzo(1,3)dioxol-5-yl-4-pyridin-2-yl-1H-imidazol-2-yl)benzamide] results in increased expression of ASS1 mRNA (PMID 27188386)
- [NOG protein co-treated with Vorinostat co-treated with dorsomorphin co-treated with 4-(5-benzo(1,3)dioxol-5-yl-4-pyridin-2-yl-1H-imidazol-2-yl)benzamide] results in increased expression of ASS1 mRNA (PMID 27188386)
- [NOG protein co-treated with entinostat co-treated with dorsomorphin co-treated with 4-(5-benzo(1,3)dioxol-5-yl-4-pyridin-2-yl-1H-imidazol-2-yl)benzamide] results in decreased expression of ASTN1 mRNA (PMID 27188386)
- [NOG protein co-treated with mercuric bromide co-treated with dorsomorphin co-treated with 4-(5-benzo(1,3)dioxol-5-yl-4-pyridin-2-yl-1H-imidazol-2-yl)benzamide] results in decreased expression of ASTN1 mRNA (PMID 27188386)
- [NOG protein co-treated with Panobinostat co-treated with dorsomorphin co-treated with 4-(5-benzo(1,3)dioxol-5-yl-4-pyridin-2-yl-1H-imidazol-2-yl)benzamide] results in decreased expression of ASTN1 mRNA (PMID 27188386)
- [NOG protein co-treated with Phenylmercuric Acetate co-treated with dorsomorphin co-treated with 4-(5-benzo(1,3)dioxol-5-yl-4-pyridin-2-yl-1H-imidazol-2-yl)benzamide] results in decreased expression of ASTN1 mRNA (PMID 27188386)
- [NOG protein co-treated with trichostatin A co-treated with dorsomorphin co-treated with 4-(5-benzo(1,3)dioxol-5-yl-4-pyridin-2-yl-1H-imidazol-2-yl)benzamide] results in decreased expression of ASTN1 mRNA (PMID 27188386)
- [NOG protein co-treated with Valproic Acid co-treated with dorsomorphin co-treated with 4-(5-benzo(1,3)dioxol-5-yl-4-pyridin-2-yl-1H-imidazol-2-yl)benzamide] results in decreased expression of ASTN1 mRNA (PMID 27188386)
- [NOG protein co-treated with Panobinostat co-treated with dorsomorphin co-treated with 4-(5-benzo(1,3)dioxol-5-yl-4-pyridin-2-yl-1H-imidazol-2-yl)benzamide] results in increased expression of ASTN2 mRNA (PMID 27188386)
- [NOG protein co-treated with Valproic Acid co-treated with dorsomorphin co-treated with 4-(5-benzo(1,3)dioxol-5-yl-4-pyridin-2-yl-1H-imidazol-2-yl)benzamide] results in increased expression of ASTN2 mRNA (PMID 27188386)
- [NOG protein co-treated with methylmercuric chloride co-treated with dorsomorphin co-treated with 4-(5-benzo(1,3)dioxol-5-yl-4-pyridin-2-yl-1H-imidazol-2-yl)benzamide] results in increased expression of ASXL1 mRNA (PMID 27188386)
- [NOG protein co-treated with Valproic Acid co-treated with dorsomorphin co-treated with 4-(5-benzo(1,3)dioxol-5-yl-4-pyridin-2-yl-1H-imidazol-2-yl)benzamide] results in increased expression of ASXL2 mRNA (PMID 27188386)
- [NOG protein co-treated with entinostat co-treated with dorsomorphin co-treated with 4-(5-benzo(1,3)dioxol-5-yl-4-pyridin-2-yl-1H-imidazol-2-yl)benzamide] results in decreased expression of ASXL3 mRNA (PMID 27188386)
- [NOG protein co-treated with Phenylmercuric Acetate co-treated with dorsomorphin co-treated with 4-(5-benzo(1,3)dioxol-5-yl-4-pyridin-2-yl-1H-imidazol-2-yl)benzamide] results in increased expression of ASXL3 mRNA (PMID 27188386)
- [NOG protein co-treated with trichostatin A co-treated with dorsomorphin co-treated with 4-(5-benzo(1,3)dioxol-5-yl-4-pyridin-2-yl-1H-imidazol-2-yl)benzamide] results in increased expression of ASXL3 mRNA (PMID 27188386)
- [NOG protein co-treated with Valproic Acid co-treated with dorsomorphin co-treated with 4-(5-benzo(1,3)dioxol-5-yl-4-pyridin-2-yl-1H-imidazol-2-yl)benzamide] results in increased expression of ASXL3 mRNA (PMID 27188386)
- [NOG protein co-treated with trichostatin A co-treated with dorsomorphin co-treated with 4-(5-benzo(1,3)dioxol-5-yl-4-pyridin-2-yl-1H-imidazol-2-yl)benzamide] results in decreased expression of ATAD2 mRNA (PMID 27188386)
- [LDN 193189 co-treated with 4-(5-benzo(1,3)dioxol-5-yl-4-pyridin-2-yl-1H-imidazol-2-yl)benzamide co-treated with FGF2 protein] results in decreased expression of ATAD3A protein (PMID 37664457)
- [NOG protein co-treated with trichostatin A co-treated with dorsomorphin co-treated with 4-(5-benzo(1,3)dioxol-5-yl-4-pyridin-2-yl-1H-imidazol-2-yl)benzamide] results in decreased expression of ATAD5 mRNA (PMID 27188386)
- [NOG protein co-treated with Valproic Acid co-treated with dorsomorphin co-treated with 4-(5-benzo(1,3)dioxol-5-yl-4-pyridin-2-yl-1H-imidazol-2-yl)benzamide] results in decreased expression of ATAD5 mRNA (PMID 27188386)
- [LDN 193189 co-treated with 4-(5-benzo(1,3)dioxol-5-yl-4-pyridin-2-yl-1H-imidazol-2-yl)benzamide co-treated with FGF2 protein] results in increased expression of ATAT1 protein (PMID 37664457)
- [NOG protein co-treated with Valproic Acid co-treated with dorsomorphin co-treated with 4-(5-benzo(1,3)dioxol-5-yl-4-pyridin-2-yl-1H-imidazol-2-yl)benzamide] results in decreased expression of ATAT1 mRNA (PMID 27188386)
- [NOG protein co-treated with Phenylmercuric Acetate co-treated with dorsomorphin co-treated with 4-(5-benzo(1,3)dioxol-5-yl-4-pyridin-2-yl-1H-imidazol-2-yl)benzamide] results in decreased expression of ATCAY mRNA (PMID 27188386)
- [NOG protein co-treated with trichostatin A co-treated with dorsomorphin co-treated with 4-(5-benzo(1,3)dioxol-5-yl-4-pyridin-2-yl-1H-imidazol-2-yl)benzamide] results in decreased expression of ATF1 mRNA (PMID 27188386)
- [NOG protein co-treated with trichostatin A co-treated with dorsomorphin co-treated with 4-(5-benzo(1,3)dioxol-5-yl-4-pyridin-2-yl-1H-imidazol-2-yl)benzamide] results in decreased expression of ATF2 mRNA (PMID 27188386)
- [NOG protein co-treated with mercuric bromide co-treated with dorsomorphin co-treated with 4-(5-benzo(1,3)dioxol-5-yl-4-pyridin-2-yl-1H-imidazol-2-yl)benzamide] results in increased expression of ATF3 mRNA (PMID 27188386)
- [NOG protein co-treated with p-Chloromercuribenzoic Acid co-treated with dorsomorphin co-treated with 4-(5-benzo(1,3)dioxol-5-yl-4-pyridin-2-yl-1H-imidazol-2-yl)benzamide] results in increased expression of ATF3 mRNA (PMID 27188386)
- [NOG protein co-treated with Phenylmercuric Acetate co-treated with dorsomorphin co-treated with 4-(5-benzo(1,3)dioxol-5-yl-4-pyridin-2-yl-1H-imidazol-2-yl)benzamide] results in increased expression of ATF3 mRNA (PMID 27188386)
- [NOG protein co-treated with trichostatin A co-treated with dorsomorphin co-treated with 4-(5-benzo(1,3)dioxol-5-yl-4-pyridin-2-yl-1H-imidazol-2-yl)benzamide] results in increased expression of ATF3 mRNA (PMID 27188386)
- [NOG protein co-treated with entinostat co-treated with dorsomorphin co-treated with 4-(5-benzo(1,3)dioxol-5-yl-4-pyridin-2-yl-1H-imidazol-2-yl)benzamide] results in increased expression of ATF5 mRNA (PMID 27188386)
- [NOG protein co-treated with p-Chloromercuribenzoic Acid co-treated with dorsomorphin co-treated with 4-(5-benzo(1,3)dioxol-5-yl-4-pyridin-2-yl-1H-imidazol-2-yl)benzamide] results in increased expression of ATF5 mRNA (PMID 27188386)
- [NOG protein co-treated with Phenylmercuric Acetate co-treated with dorsomorphin co-treated with 4-(5-benzo(1,3)dioxol-5-yl-4-pyridin-2-yl-1H-imidazol-2-yl)benzamide] results in increased expression of ATF5 mRNA (PMID 27188386)
- [NOG protein co-treated with methylmercuric chloride co-treated with dorsomorphin co-treated with 4-(5-benzo(1,3)dioxol-5-yl-4-pyridin-2-yl-1H-imidazol-2-yl)benzamide] results in decreased expression of ATF7IP mRNA (PMID 27188386)
- [NOG protein co-treated with trichostatin A co-treated with dorsomorphin co-treated with 4-(5-benzo(1,3)dioxol-5-yl-4-pyridin-2-yl-1H-imidazol-2-yl)benzamide] results in increased expression of ATF7IP mRNA (PMID 27188386)
- [NOG protein co-treated with p-Chloromercuribenzoic Acid co-treated with dorsomorphin co-treated with 4-(5-benzo(1,3)dioxol-5-yl-4-pyridin-2-yl-1H-imidazol-2-yl)benzamide] results in decreased expression of ATG10 mRNA (PMID 27188386)
- [NOG protein co-treated with Valproic Acid co-treated with dorsomorphin co-treated with 4-(5-benzo(1,3)dioxol-5-yl-4-pyridin-2-yl-1H-imidazol-2-yl)benzamide] results in increased expression of ATG3 mRNA (PMID 27188386)
- [NOG protein co-treated with Valproic Acid co-treated with dorsomorphin co-treated with 4-(5-benzo(1,3)dioxol-5-yl-4-pyridin-2-yl-1H-imidazol-2-yl)benzamide] results in increased expression of ATG4A mRNA (PMID 27188386)
- [LDN 193189 co-treated with 4-(5-benzo(1,3)dioxol-5-yl-4-pyridin-2-yl-1H-imidazol-2-yl)benzamide co-treated with FGF2 protein] results in decreased expression of ATIC protein (PMID 37664457)
- [NOG protein co-treated with entinostat co-treated with dorsomorphin co-treated with 4-(5-benzo(1,3)dioxol-5-yl-4-pyridin-2-yl-1H-imidazol-2-yl)benzamide] results in decreased expression of ATL1 mRNA (PMID 27188386)
- [NOG protein co-treated with trichostatin A co-treated with dorsomorphin co-treated with 4-(5-benzo(1,3)dioxol-5-yl-4-pyridin-2-yl-1H-imidazol-2-yl)benzamide] results in decreased expression of ATL1 mRNA (PMID 27188386)
- [LDN 193189 co-treated with 4-(5-benzo(1,3)dioxol-5-yl-4-pyridin-2-yl-1H-imidazol-2-yl)benzamide co-treated with FGF2 protein] results in decreased expression of ATL2 protein (PMID 37664457)
- [NOG protein co-treated with mercuric bromide co-treated with dorsomorphin co-treated with 4-(5-benzo(1,3)dioxol-5-yl-4-pyridin-2-yl-1H-imidazol-2-yl)benzamide] results in decreased expression of ATL3 mRNA (PMID 27188386)
- [NOG protein co-treated with p-Chloromercuribenzoic Acid co-treated with dorsomorphin co-treated with 4-(5-benzo(1,3)dioxol-5-yl-4-pyridin-2-yl-1H-imidazol-2-yl)benzamide] results in decreased expression of ATL3 mRNA (PMID 27188386)
- [NOG protein co-treated with Phenylmercuric Acetate co-treated with dorsomorphin co-treated with 4-(5-benzo(1,3)dioxol-5-yl-4-pyridin-2-yl-1H-imidazol-2-yl)benzamide] results in decreased expression of ATL3 mRNA (PMID 27188386)
- [NOG protein co-treated with Valproic Acid co-treated with dorsomorphin co-treated with 4-(5-benzo(1,3)dioxol-5-yl-4-pyridin-2-yl-1H-imidazol-2-yl)benzamide] results in decreased expression of ATL3 mRNA (PMID 27188386)
- [NOG protein co-treated with Valproic Acid co-treated with dorsomorphin co-treated with 4-(5-benzo(1,3)dioxol-5-yl-4-pyridin-2-yl-1H-imidazol-2-yl)benzamide] results in decreased expression of ATOH7 mRNA (PMID 27188386)
- [NOG protein co-treated with Vorinostat co-treated with dorsomorphin co-treated with 4-(5-benzo(1,3)dioxol-5-yl-4-pyridin-2-yl-1H-imidazol-2-yl)benzamide] results in increased expression of ATOH7 mRNA (PMID 27188386)
- [NOG protein co-treated with entinostat co-treated with dorsomorphin co-treated with 4-(5-benzo(1,3)dioxol-5-yl-4-pyridin-2-yl-1H-imidazol-2-yl)benzamide] results in decreased expression of ATOSB mRNA (PMID 27188386)
- [NOG protein co-treated with trichostatin A co-treated with dorsomorphin co-treated with 4-(5-benzo(1,3)dioxol-5-yl-4-pyridin-2-yl-1H-imidazol-2-yl)benzamide] results in decreased expression of ATOSB mRNA (PMID 27188386)
- [NOG protein co-treated with Valproic Acid co-treated with dorsomorphin co-treated with 4-(5-benzo(1,3)dioxol-5-yl-4-pyridin-2-yl-1H-imidazol-2-yl)benzamide] results in decreased expression of ATOSB mRNA (PMID 27188386)
- [NOG protein co-treated with Valproic Acid co-treated with dorsomorphin co-treated with 4-(5-benzo(1,3)dioxol-5-yl-4-pyridin-2-yl-1H-imidazol-2-yl)benzamide] results in increased expression of ATP10B mRNA (PMID 27188386)
- [NOG protein co-treated with mercuric bromide co-treated with dorsomorphin co-treated with 4-(5-benzo(1,3)dioxol-5-yl-4-pyridin-2-yl-1H-imidazol-2-yl)benzamide] results in increased expression of ATP10D mRNA (PMID 27188386)
- [NOG protein co-treated with Phenylmercuric Acetate co-treated with dorsomorphin co-treated with 4-(5-benzo(1,3)dioxol-5-yl-4-pyridin-2-yl-1H-imidazol-2-yl)benzamide] results in increased expression of ATP10D mRNA (PMID 27188386)
- [NOG protein co-treated with Valproic Acid co-treated with dorsomorphin co-treated with 4-(5-benzo(1,3)dioxol-5-yl-4-pyridin-2-yl-1H-imidazol-2-yl)benzamide] results in increased expression of ATP10D mRNA (PMID 27188386)
- [NOG protein co-treated with Phenylmercuric Acetate co-treated with dorsomorphin co-treated with 4-(5-benzo(1,3)dioxol-5-yl-4-pyridin-2-yl-1H-imidazol-2-yl)benzamide] results in increased expression of ATP11B mRNA (PMID 27188386)
- [NOG protein co-treated with Valproic Acid co-treated with dorsomorphin co-treated with 4-(5-benzo(1,3)dioxol-5-yl-4-pyridin-2-yl-1H-imidazol-2-yl)benzamide] results in increased expression of ATP11B mRNA (PMID 27188386)
- [NOG protein co-treated with Panobinostat co-treated with dorsomorphin co-treated with 4-(5-benzo(1,3)dioxol-5-yl-4-pyridin-2-yl-1H-imidazol-2-yl)benzamide] results in increased expression of ATP13A4 mRNA (PMID 27188386)
- [NOG protein co-treated with Phenylmercuric Acetate co-treated with dorsomorphin co-treated with 4-(5-benzo(1,3)dioxol-5-yl-4-pyridin-2-yl-1H-imidazol-2-yl)benzamide] results in increased expression of ATP1A1 mRNA (PMID 27188386)
- [NOG protein co-treated with trichostatin A co-treated with dorsomorphin co-treated with 4-(5-benzo(1,3)dioxol-5-yl-4-pyridin-2-yl-1H-imidazol-2-yl)benzamide] results in increased expression of ATP1A2 mRNA (PMID 27188386)
- [NOG protein co-treated with Phenylmercuric Acetate co-treated with dorsomorphin co-treated with 4-(5-benzo(1,3)dioxol-5-yl-4-pyridin-2-yl-1H-imidazol-2-yl)benzamide] results in increased expression of ATP1B1 mRNA (PMID 27188386)
- [NOG protein co-treated with entinostat co-treated with dorsomorphin co-treated with 4-(5-benzo(1,3)dioxol-5-yl-4-pyridin-2-yl-1H-imidazol-2-yl)benzamide] results in increased expression of ATP1B2 mRNA (PMID 27188386)
- [LDN 193189 co-treated with 4-(5-benzo(1,3)dioxol-5-yl-4-pyridin-2-yl-1H-imidazol-2-yl)benzamide co-treated with FGF2 protein] results in decreased expression of ATP1B3 protein (PMID 37664457)
- [NOG protein co-treated with Valproic Acid co-treated with dorsomorphin co-treated with 4-(5-benzo(1,3)dioxol-5-yl-4-pyridin-2-yl-1H-imidazol-2-yl)benzamide] results in increased expression of ATP1B3 mRNA (PMID 27188386)
- [NOG protein co-treated with entinostat co-treated with dorsomorphin co-treated with 4-(5-benzo(1,3)dioxol-5-yl-4-pyridin-2-yl-1H-imidazol-2-yl)benzamide] results in increased expression of ATP23 mRNA (PMID 27188386)
- [NOG protein co-treated with Panobinostat co-treated with dorsomorphin co-treated with 4-(5-benzo(1,3)dioxol-5-yl-4-pyridin-2-yl-1H-imidazol-2-yl)benzamide] results in increased expression of ATP23 mRNA (PMID 27188386)
- [NOG protein co-treated with trichostatin A co-treated with dorsomorphin co-treated with 4-(5-benzo(1,3)dioxol-5-yl-4-pyridin-2-yl-1H-imidazol-2-yl)benzamide] results in increased expression of ATP23 mRNA (PMID 27188386)
- [NOG protein co-treated with Valproic Acid co-treated with dorsomorphin co-treated with 4-(5-benzo(1,3)dioxol-5-yl-4-pyridin-2-yl-1H-imidazol-2-yl)benzamide] results in increased expression of ATP23 mRNA (PMID 27188386)
- [NOG protein co-treated with entinostat co-treated with dorsomorphin co-treated with 4-(5-benzo(1,3)dioxol-5-yl-4-pyridin-2-yl-1H-imidazol-2-yl)benzamide] results in increased expression of ATP2A3 mRNA (PMID 27188386)
- [NOG protein co-treated with Phenylmercuric Acetate co-treated with dorsomorphin co-treated with 4-(5-benzo(1,3)dioxol-5-yl-4-pyridin-2-yl-1H-imidazol-2-yl)benzamide] results in decreased expression of ATP2A3 mRNA (PMID 27188386)
- [NOG protein co-treated with entinostat co-treated with dorsomorphin co-treated with 4-(5-benzo(1,3)dioxol-5-yl-4-pyridin-2-yl-1H-imidazol-2-yl)benzamide] results in decreased expression of ATP2B1-AS1 mRNA (PMID 27188386)
- [NOG protein co-treated with mercuric bromide co-treated with dorsomorphin co-treated with 4-(5-benzo(1,3)dioxol-5-yl-4-pyridin-2-yl-1H-imidazol-2-yl)benzamide] results in decreased expression of ATP2B1-AS1 mRNA (PMID 27188386)
- [NOG protein co-treated with trichostatin A co-treated with dorsomorphin co-treated with 4-(5-benzo(1,3)dioxol-5-yl-4-pyridin-2-yl-1H-imidazol-2-yl)benzamide] results in increased expression of ATP2B4 mRNA (PMID 27188386)
- [NOG protein co-treated with Valproic Acid co-treated with dorsomorphin co-treated with 4-(5-benzo(1,3)dioxol-5-yl-4-pyridin-2-yl-1H-imidazol-2-yl)benzamide] results in increased expression of ATP2B4 mRNA (PMID 27188386)
- [NOG protein co-treated with entinostat co-treated with dorsomorphin co-treated with 4-(5-benzo(1,3)dioxol-5-yl-4-pyridin-2-yl-1H-imidazol-2-yl)benzamide] results in increased expression of ATP2C2 mRNA (PMID 27188386)
- [NOG protein co-treated with Panobinostat co-treated with dorsomorphin co-treated with 4-(5-benzo(1,3)dioxol-5-yl-4-pyridin-2-yl-1H-imidazol-2-yl)benzamide] results in increased expression of ATP2C2 mRNA (PMID 27188386)
- [NOG protein co-treated with Valproic Acid co-treated with dorsomorphin co-treated with 4-(5-benzo(1,3)dioxol-5-yl-4-pyridin-2-yl-1H-imidazol-2-yl)benzamide] results in increased expression of ATP2C2 mRNA (PMID 27188386)
- [NOG protein co-treated with Phenylmercuric Acetate co-treated with dorsomorphin co-treated with 4-(5-benzo(1,3)dioxol-5-yl-4-pyridin-2-yl-1H-imidazol-2-yl)benzamide] results in increased expression of ATP5IF1 mRNA (PMID 27188386)
- [NOG protein co-treated with Valproic Acid co-treated with dorsomorphin co-treated with 4-(5-benzo(1,3)dioxol-5-yl-4-pyridin-2-yl-1H-imidazol-2-yl)benzamide] results in increased expression of ATP5MC1 mRNA (PMID 27188386)
- [NOG protein co-treated with Valproic Acid co-treated with dorsomorphin co-treated with 4-(5-benzo(1,3)dioxol-5-yl-4-pyridin-2-yl-1H-imidazol-2-yl)benzamide] results in increased expression of ATP5MC3 mRNA (PMID 27188386)
- [NOG protein co-treated with Phenylmercuric Acetate co-treated with dorsomorphin co-treated with 4-(5-benzo(1,3)dioxol-5-yl-4-pyridin-2-yl-1H-imidazol-2-yl)benzamide] results in decreased expression of ATP6AP1L mRNA (PMID 27188386)
- [NOG protein co-treated with Valproic Acid co-treated with dorsomorphin co-treated with 4-(5-benzo(1,3)dioxol-5-yl-4-pyridin-2-yl-1H-imidazol-2-yl)benzamide] results in decreased expression of ATP6AP1L mRNA (PMID 27188386)
- [NOG protein co-treated with entinostat co-treated with dorsomorphin co-treated with 4-(5-benzo(1,3)dioxol-5-yl-4-pyridin-2-yl-1H-imidazol-2-yl)benzamide] results in decreased expression of ATP6V0A2 mRNA (PMID 27188386)
- [NOG protein co-treated with Panobinostat co-treated with dorsomorphin co-treated with 4-(5-benzo(1,3)dioxol-5-yl-4-pyridin-2-yl-1H-imidazol-2-yl)benzamide] results in decreased expression of ATP6V0A2 mRNA (PMID 27188386)
- [NOG protein co-treated with Valproic Acid co-treated with dorsomorphin co-treated with 4-(5-benzo(1,3)dioxol-5-yl-4-pyridin-2-yl-1H-imidazol-2-yl)benzamide] results in decreased expression of ATP6V0A2 mRNA (PMID 27188386)
